One subsystem of iECB_1328, a genome-scale metabolic model of Escherichia coli B str. REL606: 14 reactions and 13 genes.

1. S-adenosylhomocysteine nucleosidase, EC 3.2.2.9
   S-Adenosyl-L-homocysteine + H2O => Adenine + S-Ribosyl-L-homocysteine  (cytosol)
   Genes: pfs [ECB_00158]

2. S-ribosylhomocysteine cleavage enzyme, EC 4.4.1.21
   S-Ribosyl-L-homocysteine => 4,5-dihydroxy-2,3-pentanedione + L-Homocysteine  (cytosol)
   Genes: ygaG [ECB_02542]

3. 4,5-dihydroxy-2,3-pentanedione cyclization (spontaneous)
   4,5-dihydroxy-2,3-pentanedione => (2R,4S)-2-methyl-2,4-dihydroxydihydrofuran-3-one  (cytosol)
   Genes: none (spontaneous)

4. (2R,4S)-2-methyl-2,3,3,4-tetrahydroxytetrahydrofuran synthesis (spontaneous)
   H2O + (2R,4S)-2-methyl-2,4-dihydroxydihydrofuran-3-one => (2R,4S)-2-methyl-2,3,3,4-tetrahydroxytetrahydrofuran  (cytosol)
   Genes: none (spontaneous)

5. 4,5-dihydroxy-2,3-pentanedione cyclization (spontaneous)
   4,5-dihydroxy-2,3-pentanedione => H2O + 4-hydroxy-5-methyl-3(2H)-furanone  (cytosol)
   Genes: none (spontaneous)

6. Methionine synthase, EC 2.1.1.13
   5-Methyltetrahydrofolate + L-Homocysteine => H+ + L-Methionine + 5,6,7,8-Tetrahydrofolate  (cytosol)
   Genes: metH [ECB_03891] or metE [ECB_03708]

7. Methionine adenosyltransferase, EC 2.5.1.6
   ATP + H2O + L-Methionine => S-Adenosyl-L-methionine + Phosphate + Diphosphate  (cytosol)
   Genes: metK [ECB_02772]

8. Methionine oxidation (spontaneous)
   Hydrogen peroxide + L-Methionine => H2O + L-Methionine Sulfoxide  (cytosol)
   Genes: none (spontaneous)

9. L-methionine-S-oxide reductase, EC 1.8.4.14, 1.8.4.13
   L-Methionine Sulfoxide + Reduced thioredoxin => H2O + L-Methionine + Oxidized thioredoxin  (cytosol)
   Genes: (msrA [ECB_04090] and trxC [ECB_02476]) or (msrA [ECB_04090] and trxA [ECB_03659])

10. Methionine oxidation 2 (spontaneous)
   Hydrogen peroxide + L-Methionine => H2O + L-methionine-R-sulfoxide  (cytosol)
   Genes: none (spontaneous)

11. L-methionine-R-sulfoxide reductase, EC 1.8.4.14
   L-methionine-R-sulfoxide + Reduced thioredoxin => H2O + L-Methionine + Oxidized thioredoxin  (cytosol)
   Genes: (yeaA [ECB_01747] and trxC [ECB_02476]) or (yeaA [ECB_01747] and trxA [ECB_03659])

12. Homoserine O-succinyltransferase, EC 2.3.1.46
   L-Homoserine + Succinyl-CoA => Coenzyme A + O-Succinyl-L-homoserine  (cytosol)
   Genes: metA [ECB_03885]

13. O-succinylhomoserine lyase (L-cysteine), EC 2.5.1.48
   L-Cysteine + O-Succinyl-L-homoserine => L-Cystathionine + H+ + Succinate  (cytosol)
   Genes: metB [ECB_03825]

14. Cystathionine b-lyase, EC 4.4.1.8
   L-Cystathionine + H2O => L-Homocysteine + Ammonium + Pyruvate  (cytosol)
   Genes: malY [ECB_01591] or metC [ECB_02881]

Subsystem: Methionine Metabolism